Pathway: glycerophospholipid metabolism
Organism: Anaeromyxobacter dehalogenans (strain ATCC BAA-258 / DSM 21875 / 2CP-1)

Class: Membrane lipid metabolism

Member: Glycerol-3-phosphate dehydrogenase [NAD(P)+], gene gpsA (A2cp1_0425), UniProt B8JAX1, EC 1.1.1.94
  dihydroxyacetone phosphate + NADH + H(+) => sn-glycerol 3-phosphate + NAD(+) [RHEA:11092]
  dihydroxyacetone phosphate + NADPH + H(+) => sn-glycerol 3-phosphate + NADP(+) [RHEA:11096]
  Location: Cytoplasm
  Function: Catalyzes the reduction of the glycolytic intermediate dihydroxyacetone phosphate (DHAP) to sn-glycerol 3-phosphate (G3P), the key precursor for phospholipid synthesis.
  Evidence for the pathway: by sequence model
